delta8-tetrahydrocannabivarin
Mus musculus, Comparative Toxicogenomics Database, MeSH C573861

Effects on cell and tissue processes:
- delta8-tetrahydrocannabivarin inhibits the reaction [Acetic Acid results in increased behavioral response to acetic acid induced pain], in Peritoneal Cavity (PMID 19679411)
